A compound

Properties
- Formula: C24H29N3O4
- Exact mass: 423.2158
- Mol weight: 423.50

Classification
- Anatomical Therapeutic Chemical (ATC) classification > A ALIMENTARY TRACT AND METABOLISM > A03 DRUGS FOR FUNCTIONAL GASTROINTESTINAL DISORDERS > A03A DRUGS FOR FUNCTIONAL GASTROINTESTINAL DISORDERS > A03AX Other drugs for functional gastrointestinal disorders > A03AX06 this compound

The compound described above: Idanpramine
KEGG compound C17728

Comment
- ATC code: A03AX06

Cross-references
- CAS: 25466-44-8
- PubChem: 96024058
- NIKKAJI: J250.472C
